L-tryptophan biosynthesis in Albidiferax ferrireducens (strain ATCC BAA-621 / DSM 15236 / T118) (Rhodoferax ferrireducens)

Class: Amino-acid biosynthesis

Sub-pathway: L-tryptophan from chorismate
Step 2 of 5: Anthranilate phosphoribosyltransferase, gene trpD (Rfer_3602), UniProt Q21SE7, EC 2.4.2.18
  N-(5-phospho-beta-D-ribosyl)anthranilate + diphosphate = 5-phospho-alpha-D-ribose 1-diphosphate + anthranilate [RHEA:11768]
  Cofactors: Mg(2+)
  Function: Catalyzes the transfer of the phosphoribosyl group of 5-phosphorylribose-1-pyrophosphate (PRPP) to anthranilate to yield N-(5'-phosphoribosyl)-anthranilate (PRA).
  Evidence for the pathway: by sequence model
Step 4 of 5: Indole-3-glycerol phosphate synthase, gene trpC (Rfer_3601), UniProt Q21SE8, EC 4.1.1.48
  1-(2-carboxyphenylamino)-1-deoxy-D-ribulose 5-phosphate + H(+) = (1S,2R)-1-C-(indol-3-yl)glycerol 3-phosphate + CO2 + H2O [RHEA:23476]
  Evidence for the pathway: by sequence model
Step 5 of 5: Tryptophan synthase alpha chain, gene trpA (Rfer_1787), UniProt Q21XI7, EC 4.2.1.20
  (1S,2R)-1-C-(indol-3-yl)glycerol 3-phosphate + L-serine = D-glyceraldehyde 3-phosphate + L-tryptophan + H2O [RHEA:10532]
  Evidence for the pathway: by sequence model
Step 5 of 5: Tryptophan synthase beta chain, gene trpB (Rfer_1788), UniProt Q21XI6, EC 4.2.1.20
  (1S,2R)-1-C-(indol-3-yl)glycerol 3-phosphate + L-serine = D-glyceraldehyde 3-phosphate + L-tryptophan + H2O [RHEA:10532]
  Cofactors: pyridoxal 5'-phosphate
  Function: The beta subunit is responsible for the synthesis of L-tryptophan from indole and L-serine.
  Evidence for the pathway: by sequence model
